DHODH (dihydroorotate dehydrogenase)
Signalling relations curated in SPIKE. Organism: Homo sapiens.

Upstream: MYC activates (+) DHODH by transcription regulation. MYC putative target genes [Zeller 2006, PMID 17093053]